Ligand: Uridine diphosphategalactose
Organism: Homo sapiens

Receptors in cell-cell communication lists:
1. GPR17 (Uracil nucleotide/cysteinyl leukotriene receptor): listed by MEBOCOST; metabolite receptor
2. P2RY14 (P2Y purinoceptor 14): listed by MEBOCOST; metabolite receptor